UBA7: pathway-derived functional interactions
Reactome functional interaction network. Organism: Homo sapiens.

- UBA7 acts on [catalysis, same complex, shared input] ISG15.
- UBA7 is acted on by [catalysis, same complex, shared input] HERC5.
- UBA7 is acted on by [catalysis, shared input] ARIH1, PCNA, POLH, POLI, POLK, REV1, RFC1, RFC2, RFC3, RFC4, RFC5, RPA1, RPA2, RPA3, RPS27A, TRIM25, UBA52, UBB, UBC, UBE2L6.
- UBA7 is functionally linked, without direction, to [same complex, same reaction, shared input] RIGI.
- UBA7 is functionally linked, without direction, to [same reaction] DHX58.